MNXR198450: reaction in the MetaNetX namespace

Reaction: 8-amino-8-demethylriboflavin 5'-phosphate + 2-oxoglutarate + CO2 + 2 a reduced two electron carrier = 8-carboxy-8-demethylriboflavin 5'-phosphate + L-glutamate + 2 Acceptor + H2O
Not balanced or not checked.

The same reaction in each source database:
- ModelSEED rxn46093: H2O + L-Glutamate + 2 Acceptor + 8-carboxy-8-demethylriboflavin 5'-phosphate = CO2 + 2-Oxoglutarate + 2 Donor-H2 + 8-amino-8-demethylriboflavin 5'-phosphate
